EC 4.2.1.117: 2-methylcitrate dehydratase (2-methyl-trans-aconitate forming) (BRENDA)
Reaction: (2S,3S)-2-methylcitrate = 2-methyl-trans-aconitate + H2O
Class: Lyases > Carbon-oxygen lyases > Hydro-lyases
Synonyms: AcnD
BRENDA pathways: citric acid cycle; methylaspartate cycle; propionate fermentation
KEGG pathways: Biosynthesis of secondary metabolites; Glyoxylate and dicarboxylate metabolism; Microbial metabolism in diverse environments; Propanoate metabolism
MetaCyc pathways: 2-methylcitrate cycle I; 2-methylcitrate cycle II; TCA cycle I (prokaryotic); TCA cycle II (plants and fungi); TCA cycle III (animals); TCA cycle IV (2-oxoglutarate decarboxylase); TCA cycle V (2-oxoglutarate synthase); TCA cycle VI (Helicobacter); TCA cycle VII (acetate-producers); ethene biosynthesis V (engineered); glyoxylate cycle; methylaspartate cycle; mixed acid fermentation; nitrogen remobilization from senescing leaves; partial TCA cycle (obligate autotrophs); reductive TCA cycle I; reductive TCA cycle II

Protein:
- Shewanella oneidensis [Grimek 2004]
- acnD (Q8EJW3); Shewanella oneidensis [Rocco 2017]

Natural substrates and products:
- (2S,3S)-2-methylcitrate -> 2-methyl-trans-aconitate + H2O; Shewanella oneidensis [Rocco 2017]

Substrates and products:
- AcnD has aconitase-like activity; Shewanella oneidensis [Rocco 2017]
- no substrate: 2-methylisocitrate, isocitrate. Enzyme only catalyzes the first half of the aconitase-like reaction; Shewanella oneidensis [Grimek 2004]
- 2-methylcitrate -> 2-methyl-cis-aconitate + H2O; Shewanella oneidensis [Grimek 2004]
- cis-aconitate + H2O -> citrate; Shewanella oneidensis [Grimek 2004]
- citrate <=> cis-aconitate + H2O; Shewanella oneidensis [Grimek 2004]

Cofactors:
- 4Fe-4S-center (enzyme requires an intact Fe/S cluster for activity); Shewanella oneidensis [Grimek 2004]

Metals and ions:
- Iron (enzyme requires an intact Fe/S cluster for activity); Shewanella oneidensis [Grimek 2004]

Inhibitors (-):
- EDTA (complete loss of activity); Shewanella oneidensis [Grimek 2004]
- ferricyanide (complete loss of activity); Shewanella oneidensis [Grimek 2004]

Specific activity:
- 2.9 µmol/min/mg (pH 8.0, 37°C, substrate citrate); Shewanella oneidensis [Grimek 2004]
- 5 µmol/min/mg (pH 8.0, 37°C, substrate cis-aconitate); Shewanella oneidensis [Grimek 2004]
- 7.8 µmol/min/mg (pH 8.0, 37°C, substrate 2-methylcitrate); Shewanella oneidensis [Grimek 2004]

Function:
- metabolism (the enzyme is involved in catabolism of propionate via the AcnD-dependent 2-methylcitric acid cycle. The 2-methylcitric acid cycle is a common route of propionate catabolism in microorganisms); Shewanella oneidensis [Rocco 2017]
- metabolism (the enzyme is involved in the 2-methylcitric acid cycle, overview); Shewanella oneidensis [Rocco 2017]
- physiological function (the two genes acnD and prpF, encoding 2-methylcitrate dehydratase (AcnD, EC 4.2.1.117) and 2-methyl-aconitate isomerase (SoPrpF, EC 5.3.3.-) from Shewanella oneidensis together can replace gene prpD from Salmonella enterica, which encodes 2-methylcitrate dehydratase, PrpD /EC 4.2.1.79. SoAcnD and SePrpD synthesize different methylaconitate isomers. The SoPrpF protein isomerizes the product of the AcnD reaction into the PrpD product (2-MCA), known substrate of the housekeeping aconitase. It is likely that 4-methylaconitate is the product of the AcnD enzyme. PrpF (SoPrpF) protein isomerizes the product of the SoAcnD dehydratase (putatively 4-methyl-cis-aconitate (4-MCA)) to 2-methyl-cis-aconitate (2-MCA). Thus,the role of SoPrpF in the 2-methylcitrate cycle (2-MCC) is to change the stereochemistry of the SoAcnD reaction product. AcnD and PrpF activities are necessary and sufficient to compensate for the lack of PrpD during growth with propionate of the strain of Salmonella enterica. 2-Methylcitrate is dehydrated by AcnD to 4-methyl-cis-aconitate, which is then isomerized to 2-methyl-cis-aconitate by PrpF, and rehydrated to 2-methylisocitrate by aconitases A and B); Shewanella oneidensis [Rocco 2017]

Subunits:
- x * 94000, SDS-PAGE and calculated; Shewanella oneidensis [Grimek 2004]

Molecular weight:
- 94000 Da (x * 94000, SDS-PAGE and calculated); Shewanella oneidensis [Grimek 2004]

pH optimum:
- 8 (assay at); Shewanella oneidensis [Rocco 2017]

Temperature optimum:
- 25-37 °C (assay at); Shewanella oneidensis [Rocco 2017]

Oxidation stability:
- in presence of air, activity is lost over time; Shewanella oneidensis [Grimek 2004]

Cloning:
- gene acnD, the sequence of prp genes is prpR-prpB-prpC-acnD-prpF, functional recombinant coexpression of the genes acnD and prpF from Shewanella oneidensis in Salmonella enterica strain DELTAprpD, recombinant expression of His-tagged enzyme from gene acnD in Escherichia coli strain BL21(DE3); Shewanella oneidensis [Rocco 2017]

Purification:
- recombinant His-tagged enzyme from Escherichia coli strain BL21(DE3) by nickel affinity chromatography; Shewanella oneidensis [Rocco 2017]

Names used:
- AcnD; Shewanella oneidensis [Grimek 2004, Rocco 2017]
- SO_0343; Shewanella oneidensis [Rocco 2017]

References:
[Grimek 2004] Grimek, T.L.; Escalante-Semerena, J.C. The acnD genes of Shewenella oneidensis and Vibrio cholerae encode a new Fe/S-dependent 2-methylcitrate dehydratase enzyme that requires prpF function in vivo (2004), J. Bacteriol., 186, 454-462.
[Rocco 2017] Rocco, C.J.; Wetterhorn, K.M.; Garvey, G.S.; Rayment, I.; Escalante-Semerena, J.C. The PrpF protein of Shewanella oneidensis MR-1 catalyzes the isomerization of 2-methyl-cis-aconitate during the catabolism of propionate via the AcnD-dependent 2-methylcitric acid cycle (2017), PLoS ONE, 12, e0188130 .